iSF_1195: 4 hydroxyphenylacetate catabolism
Organism: Shigella flexneri 2a str. 301
9 reactions and 8 genes.

reaction | equation | compartment | EC | gene rule | PMID
HPA3MO: 4 hydroxyphenylacetate 3 monooxygenase nadh | 4-Hydroxyphenylacetate + H+ + NADH + O2 -> 3-4-Dihydroxyphenylacetate + H2O + NAD+ | cytosol | 1.14.14.9 | hpaC [SF4373] or SF4374 | -
DHPDO: 3 4 dihydroxyphenylacetate 2 3 dioxygenase | 3-4-Dihydroxyphenylacetate + O2 -> 2-Hydroxy-5-carboxymethylmuconate-Semialdehyde + H+ | cytosol | 1.13.11.15 | hpaD [SF4382] | -
CMCMSAD: 4 carboxy 2 hydroxymuconate 6 semialdehyde dehydrogenase | 2-Hydroxy-5-carboxymethylmuconate-Semialdehyde + H2O + NAD+ -> 5-Carboxymethyl-2-hydroxymuconate + 2 H+ + NADH | cytosol | 1.1.1.312, 1.2.1.60 | hpaE [SF4383] | -
CMHMI: 5 carboxymethyl 2 hydroxymuconate delta isomerase | 5-Carboxymethyl-2-hydroxymuconate -> 5-Carboxy-2-oxohept-3-enedioate | cytosol | 5.3.3.10 | hpaF [SF4381] | -
OPTCCL: 5 carboxy 2 oxohept 3 enedioate decarboxylation | 5-Carboxy-2-oxohept-3-enedioate + H+ -> 2-Hydroxyhepta-2-4-dienedioate + CO2 | cytosol | - | hpaG [SF4384] | -
2HH24DDH: 2hh24dd hydratase | 2-Hydroxyhepta-2-4-dienedioate + H2O -> 4-Hydroxy-2-ketopimelate | cytosol | - | hpaH [SF4380] | -
4H2KPILY: 4h2kpi Lyase | 4-Hydroxy-2-ketopimelate -> Pyruvate + Succinic semialdehyde | cytosol | 4.1.2.52 | hpaI [SF4379] | -
4HOXPACMOF: 4 hydroxyphenylacetate 3 monooxygenase FADH2 | 4-Hydroxyphenylacetate + FADH2 + O2 -> 3-4-Dihydroxyphenylacetate + FAD + H2O | cytosol | 1.14.14.9 | SF4374 | -
FADRx_copy2: FAD reductase | FAD + H+ + NADH -> FADH2 + NAD+ | cytosol | 1.5.1.37, 1.5.1.36, 1.5.1.45 | hpaC [SF4373] | -

Genes: hpaF, hpaE, hpaI, hpaD, hpaG, hpaC, SF4374, hpaH